CSNK1A1+CSNK1D+CSNK2A1

Organism: Homo sapiens

Subunits
Casein kinase I isoform alpha (CSNK1A1, UniProt P48729), EC 2.7.11.1. Casein kinases are operationally defined by their preferential utilization of acidic proteins such as caseins as substrates. It can phosphorylate a large number of proteins. Participates in Wnt signaling. Phosphorylates CTNNB1 at 'Ser-45'. May phosphorylate PER1 and PER2. May play a role in segregating chromosomes during mitosis (PubMed:11955436, PubMed:1409656, PubMed:18305108). May play a role in keratin cytoskeleton disassembly and thereby, it may regulate epithelial cell migration (PubMed:23902688).
Casein kinase I isoform delta (CSNK1D, UniProt P48730), EC 2.7.11.1; 2.7.11.26. Casein kinases are operationally defined by their preferential utilization of acidic proteins such as caseins as substrates. It can phosphorylate a large number of proteins. Participates in Wnt signaling. Central component of the circadian clock. May act as a negative regulator of circadian rhythmicity by phosphorylating PER1 and PER2. Retains PER1 in the cytoplasm
Casein kinase II subunit alpha (CSNK2A1, UniProt P68400), EC 2.7.11.1. Catalytic subunit of a constitutively active serine/threonine-protein kinase complex that phosphorylates a large number of substrates containing acidic residues C-terminal to the phosphorylated serine or threonine. Regulates numerous cellular processes, such as cell cycle progression, apoptosis and transcription, as well as viral infection. May act as a regulatory node which integrates and coordinates numerous signals leading to an appropriate cellular response. During mitosis, functions as a component of the p53/TP53-dependent spindle assembly checkpoint (SAC) that maintains cyclin-B-CDK1 activity and G2 arrest in response to spindle damage. Also required for p53/TP53-mediated apoptosis, phosphorylating 'Ser-392' of p53/TP53 following UV irradiation. Can also negatively regulate apoptosis. Phosphorylates the caspases CASP9 and CASP2 and the apoptotic regulator NOL3. Phosphorylation protects CASP9 from cleavage and activation by CASP8, and inhibits the dimerization of CASP2 and activation of CASP8. Regulates transcription by direct phosphorylation of RNA polymerases I, II, III and IV. Also phosphorylates and regulates numerous transcription factors including NF-kappa-B, STAT1, CREB1, IRF1, IRF2, ATF1, SRF, MAX, JUN, FOS, MYC and MYB. Phosphorylates Hsp90 and its co-chaperones FKBP4 and CDC37, which is essential for chaperone function. Regulates Wnt signaling by phosphorylating CTNNB1 and the transcription factor LEF1. Acts as an ectokinase that phosphorylates several extracellular proteins. During viral infection, phosphorylates various proteins involved in the viral life cycles of EBV, HSV, HBV, HCV, HIV, CMV and HPV. Phosphorylates PML at 'Ser-565' and primes it for ubiquitin-mediated degradation. Plays an important role in the circadian clock function by phosphorylating ARNTL/BMAL1 at 'Ser-90' which is pivotal for its interaction with CLOCK and which controls CLOCK nuclear entry (PubMed:11239457, PubMed:11704824, PubMed:16193064, PubMed:19188443, PubMed:20625391, PubMed:22406621). Phosphorylates CCAR2 at 'Thr-454' in gastric carcinoma tissue (PubMed:24962073).

Reactions it takes part in
[Proto-oncogene Wnt-1:Frizzled receptor complex] + Segment polarity protein dishevelled homolog DVL-1 (DVL1) + p + CSNK1A1+CSNK1D+CSNK2A1 => Segment polarity protein dishevelled homolog DVL-1 + Phosphate (DVL1+P)